CJD1, protein CJD1 (Arabidopsis thaliana)

Lipid-related gene in the LIPID MAPS Proteome Database (LMP010036). Gene ID 837386. UniProt Q93WG3.

Synonyms: Chloroplast J-like domain 1; CJD1; F22O13.12; F22O13_12
GO process: fatty acid metabolic process (IMP)
GO component: chloroplast (IDA); chloroplast envelope (IDA); chloroplast membrane (IDA)